Lipoprotein biosynthesis (diacylglyceryl transfer) in Streptococcus pyogenes serotype M5 (strain Manfredo)

Class: Protein modification

Member: Phosphatidylglycerol--prolipoprotein diacylglyceryl transferase, gene lgt (SpyM51376), UniProt A2RFS5, EC 2.5.1.145
  L-cysteinyl-[prolipoprotein] + a 1,2-diacyl-sn-glycero-3-phospho-(1'-sn-glycerol) = an S-1,2-diacyl-sn-glyceryl-L-cysteinyl-[prolipoprotein] + sn-glycerol 1-phosphate + H(+) [RHEA:56712]
  Location: Cell membrane; Multi-pass membrane protein
  Evidence for the pathway: by sequence model
